Adenosine Triphosphate
Caenorhabditis elegans, Comparative Toxicogenomics Database, MeSH D000255

Effects on cell and tissue processes:
- [Benzo(a)pyrene affects ATP biosynthetic process] which results in decreased abundance of Adenosine Triphosphate, in Body Regions (PMID 32360973)
- [bisphenol S affects ATP metabolic process] which results in increased abundance of Adenosine Triphosphate, in Embryo, Nonmammalian (PMID 34474090)
- [[Carbonyl Cyanide p-Trifluoromethoxyphenylhydrazone results in increased susceptibility to Rotenone] which affects ATP metabolic process] which results in decreased abundance of Adenosine Triphosphate, in Body Regions (PMID 33188857)
- [[Dicyclohexylcarbodiimide results in increased susceptibility to Rotenone] which affects ATP metabolic process] which results in decreased abundance of Adenosine Triphosphate, in Body Regions (PMID 33188857)
- [[malonic acid results in increased susceptibility to Rotenone] which affects ATP metabolic process] which results in decreased abundance of Adenosine Triphosphate, in Body Regions (PMID 33188857)
- [mesotrione results in increased negative regulation of ATP biosynthetic process] which results in decreased abundance of Adenosine Triphosphate (PMID 36914009)
- [sulcotrione results in increased negative regulation of ATP biosynthetic process] which results in decreased abundance of Adenosine Triphosphate (PMID 36914009)
